Organism: Aspergillus terreus (strain NIH 2624 / FGSC A1156)

Member: Monacolin J acid methylbutanoyltransferase, gene ATEG_09964, UniProt Q0C8M0, EC 2.3.1.238
  monacolin J carboxylate + (S)-2-methylbutanoyl-[2-methylbutanoate polyketide synthase] = lovastatin carboxylate + holo-[2-methylbutanoate polyketide synthase] [RHEA:43064] PMID:18988191, PMID:19530726, PMID:19875080
  Evidence for the pathway: experimental (PMID:10334994, PMID:24727900)
Member: Dihydromonacolin L monooxygenase LovA, gene lovA, UniProt Q0C8M4, EC 1.14.14.124, 1.14.14.125
  dihydromonacolin L carboxylate + reduced [NADPH--hemoprotein reductase] + O2 => monacolin L carboxylate + oxidized [NADPH--hemoprotein reductase] + 2 H2O + H(+) [RHEA:42368] PMID:21495633
  monacolin L carboxylate + reduced [NADPH--hemoprotein reductase] + O2 => monacolin J carboxylate + oxidized [NADPH--hemoprotein reductase] + H2O + H(+) [RHEA:29599] PMID:21495633
  Cofactors: heme
  Location: Membrane; Single-pass membrane protein. Endoplasmic reticulum membrane; Single-pass type II membrane protein
  Function: Dihydromonacolin L monooxygenase; part of the gene cluster that mediates the biosynthesis of lovastatin (also known as mevinolin, mevacor or monacolin K), a hypolipidemic inhibitor of (3S)-hydroxymethylglutaryl-coenzyme A (HMG-CoA) reductase (HMGR) (PubMed:10334994, PubMed:12929390, PubMed:21495633, PubMed:39515266). Within the pathway, lovA converts dihydromonacolin L into monacolin J via monacolin L in a two step reaction (PubMed:12929390, PubMed:21495633). The first step in the biosynthesis of lovastatin is the production of dihydromonacolin L acid by the lovastatin nonaketide synthase lovB and the trans-acting enoyl reductase lovC via condensation of one acetyl-CoA unit and 8 malonyl-CoA units. Dihydromonacolin L acid is released from lovB by the thioesterase lovG. Next, dihydromonacolin L acid is oxidized by the dihydromonacolin L monooxygenase lovA twice to form monacolin J acid. The 2-methylbutyrate moiety of lovastatin is synthesized by the lovastatin diketide synthase lovF via condensation of one acetyl-CoA unit and one malonyl-CoA unit. Finally, the covalent attachment of this moiety to monacolin J acid is catalyzed by the transesterase lovD to yield lovastatin (Probable).
  Evidence for the pathway: experimental (PMID:10334994, PMID:12929390, PMID:39515266)
Member: Lovastatin nonaketide synthase, polyketide synthase component, gene lovB, UniProt Q0C8M3, EC 2.3.1.161
  holo-[lovastatin nonaketide synthase] + 9 malonyl-CoA + S-adenosyl-L-methionine + 11 NADPH + 19 H(+) => dihydromonacolin L-[lovastatin nonaketide synthase] + S-adenosyl-L-homocysteine + 9 CO2 + 11 NADP(+) + 9 CoA + 6 H2O [RHEA:18565] PMID:10334994, PMID:10381407, PMID:23023987
  Cofactors: pantetheine 4'-phosphate
  Function: Lovastatin nonaketide synthase; part of the gene cluster that mediates the biosynthesis of lovastatin (also known as mevinolin, mevacor or monacolin K), a hypolipidemic inhibitor of (3S)-hydroxymethylglutaryl-coenzyme A (HMG-CoA) reductase (HMGR) (PubMed:10334994, PubMed:12929390, PubMed:19900898, PubMed:21495633, PubMed:23023987, PubMed:33558520, PubMed:39515266). Within the pathway, lovB and the trans-acting enoyl reductase lovC (called the lovB-lovC megasynthase complex) produce dihydromonacolin L acid via condensation of one acetyl-CoA unit and 8 malonyl-CoA units (PubMed:10334994, PubMed:10381407, PubMed:19900898, PubMed:22733743, PubMed:23023987, PubMed:33558520). The first step in the biosynthesis of lovastatin is the production of dihydromonacolin L acid by the lovastatin nonaketide synthase lovB and the trans-acting enoyl reductase lovC. Dihydromonacolin L acid is released from lovB by the thioesterase lovG. Next, dihydromonacolin L acid is oxidized by the dihydromonacolin L monooxygenase lovA twice to form monacolin J acid. The 2-methylbutyrate moiety of lovastatin is synthesized by the lovastatin diketide synthase lovF via condensation of one acetyl-CoA unit and one malonyl-CoA unit. Finally, the covalent attachment of this moiety to monacolin J acid is catalyzed by the transesterase lovD to yield lovastatin (Probable).
  Evidence for the pathway: experimental (PMID:10334994, PMID:10381407, PMID:19900898, PMID:39515266)
Member: Lovastatin nonaketide synthase, enoyl reductase component lovC, gene lovC, UniProt Q0C8M1, EC 2.3.1.161
  holo-[lovastatin nonaketide synthase] + 9 malonyl-CoA + S-adenosyl-L-methionine + 11 NADPH + 19 H(+) => dihydromonacolin L-[lovastatin nonaketide synthase] + S-adenosyl-L-homocysteine + 9 CO2 + 11 NADP(+) + 9 CoA + 6 H2O [RHEA:18565] PMID:10334994
  Function: Trans-enoyl reductase; part of the gene cluster that mediates the biosynthesis of lovastatin (also known as mevinolin, mevacor or monacolin K), a hypolipidemic inhibitor of (3S)-hydroxymethylglutaryl-coenzyme A (HMG-CoA) reductase (HMGR) (PubMed:10334994, PubMed:12929390, PubMed:21495633, PubMed:33558520, PubMed:39515266). Within the pathway, lovB and lovC (called the lovB-lovC megasynthase complex) produce dihydromonacolin L acid via condensation of one acetyl-CoA unit and 8 malonyl-CoA units (PubMed:10334994, PubMed:19900898, PubMed:22733743, PubMed:33558520). The first step in the biosynthesis of lovastatin is the production of dihydromonacolin L acid by the lovastatin nonaketide synthase lovB and the trans-acting enoyl reductase lovC. Dihydromonacolin L acid is released from lovB by the thioesterase lovG. Next, dihydromonacolin L acid is oxidized by the dihydromonacolin L monooxygenase lovA twice to form monacolin J acid. The 2-methylbutyrate moiety of lovastatin is synthesized by the lovastatin diketide synthase lovF via condensation of one acetyl-CoA unit and one malonyl-CoA unit. Finally, the covalent attachment of this moiety to monacolin J acid is catalyzed by the transesterase lovD to yield lovastatin (Probable).
  Evidence for the pathway: experimental (PMID:10334994, PMID:19900898, PMID:39515266)
Member: Lovastatin diketide synthase lovF, gene lovF, UniProt Q0C8L6, EC 2.3.1.244
  holo-[2-methylbutanoate polyketide synthase] + 2 malonyl-CoA + S-adenosyl-L-methionine + 2 NADPH + 3 H(+) = (S)-2-methylbutanoyl-[2-methylbutanoate polyketide synthase] + S-adenosyl-L-homocysteine + 2 CO2 + 2 NADP(+) + 2 CoA + H2O [RHEA:42852] PMID:19530726, PMID:21069965
  Cofactors: pantetheine 4'-phosphate
  Function: Lovastatin diketide synthase; part of the gene cluster that mediates the biosynthesis of lovastatin (also known as mevinolin, mevacor or monacolin K), a hypolipidemic inhibitor of (3S)-hydroxymethylglutaryl-coenzyme A (HMG-CoA) reductase (HMGR) (PubMed:10334994, PubMed:12929390, PubMed:21495633). Within the pathway, lovF catalyzes the 2-methylbutyrate moiety of lovastatin via condensation of one acetyl-CoA unit and one malonyl-CoA unit (PubMed:19530726, PubMed:21069965). The first step in the biosynthesis of lovastatin is the production of dihydromonacolin L acid by the lovastatin nonaketide synthase lovB and the trans-acting enoyl reductase lovC. Dihydromonacolin L acid is released from lovB by the thioesterase lovG. Next, dihydromonacolin L acid is oxidized by the dihydromonacolin L monooxygenase lovA twice to form monacolin J acid. The 2-methylbutyrate moiety of lovastatin is synthesized by the lovastatin diketide synthase lovF via condensation of one acetyl-CoA unit and one malonyl-CoA unit. Finally, the covalent attachment of this moiety to monacolin J acid is catalyzed by the transesterase lovD to yield lovastatin. LovD has broad substrate specificity and can also convert monacolin J to simvastatin using alpha-dimethylbutanoyl-S-methyl-3-mercaptopropionate (DMB-S-MMP) as the thioester acyl donor, and can also catalyze the reverse reaction and function as hydrolase in vitro. LovD has much higher activity with LovF-bound 2-methylbutanoate than with free diketide substrates (Probable).
  Evidence for the pathway: experimental (PMID:10334994, PMID:19530726, PMID:21069965)
Member: Dihydromonacolin L-[lovastatin nonaketide synthase] thioesterase, gene lovG, UniProt Q0C8M2, EC 3.1.2.31
  dihydromonacolin L-[lovastatin nonaketide synthase] + H2O => holo-[lovastatin nonaketide synthase] + dihydromonacolin L carboxylate + H(+) [RHEA:11592] PMID:23653178
  Function: Esterase; part of the gene cluster that mediates the biosynthesis of lovastatin (also known as mevinolin, mevacor or monacolin K), a hypolipidemic inhibitor of (3S)-hydroxymethylglutaryl-coenzyme A (HMG-CoA) reductase (HMGR) (PubMed:10334994, PubMed:12929390, PubMed:21495633, PubMed:33558520, PubMed:39515266). Within the pathway, lovG catalyzes the release of dihydromonacolin L acid from the nonaketide synthase lovB (PubMed:23653178, PubMed:33558520). The first step in the biosynthesis of lovastatin is the production of dihydromonacolin L acid by the lovastatin nonaketide synthase lovB and the trans-acting enoyl reductase lovC. Dihydromonacolin L acid is released from lovB by the thioesterase lovG. Next, dihydromonacolin L acid is oxidized by the dihydromonacolin L monooxygenase lovA twice to form monacolin J acid. The 2-methylbutyrate moiety of lovastatin is synthesized by the lovastatin diketide synthase lovF via condensation of one acetyl-CoA unit and one malonyl-CoA unit. Finally, the covalent attachment of this moiety to monacolin J acid is catalyzed by the transesterase lovD to yield lovastatin (Probable).
  Evidence for the pathway: experimental (PMID:23653178, PMID:39515266)

Pathway: lovastatin biosynthesis (polyketide biosynthesis) in Aspergillus terreus (strain NIH 2624 / FGSC A1156).
